A KEGG ortholog group

[Pathways]
- Exopolysaccharide biosynthesis (map00543)

[Functional classification]
- KEGG Orthology (KO) > Brite Hierarchies > Protein families: metabolism > Glycosyltransferases
- Glycosyltransferases > Polysaccharide > Bacterial polysaccharide (excluding LPS)

The ortholog described above: succinoglycan biosynthesis protein ExoM
KEGG ortholog K16556
Symbol: exoM
EC: 2.4.-.-

[Cross-references]
- COG: COG0463
- CAZy: GT2

[References]
- Skorupska A et al. Rhizobial exopolysaccharides: genetic control and symbiotic functions. Microb Cell Fact 5:7 (2006) doi:10.1186/1475-2859-5-7
- Glucksmann MA et al. Genes needed for the modification, polymerization, export, and processing of succinoglycan by Rhizobium meliloti: a model for succinoglycan biosynthesis. J Bacteriol 175:7045-55 (1993) PMID:8226646
